Pre-clinical Studies Identifying Molecular Pathways of Neuroinflammation in Parkinson's Disease: A Systematic Review
Pre-clinical Studies Identifying Molecular Pathways of Neuroinflammation in Parkinson's Disease: A Systematic Review. Mobina Fathi, et al. Front Aging Neurosci. 2022;14:855776. PMC9327618, F3

Servier () the neuroinflammatory cascade mediated by NF-κB. TNF-α, IL-1β, IL-6, and CD-40L are proinflammatory substances activating the canonical pathway. In the canonical pathway, an inhibitor of κβ kinase (IKK) β (or IKKγ) is required for NF-κB activation. IKKβ phosphorylates Iκβ. The regulatory subunit of the IKK complex is the NF-κB essential modulator (NEMO). In the cytosol, IκB is degraded by proteasomes, and the phosphorylated heterodimer of NF-κB (p50–p65) is transferred to the nucleus and binds to the NF-κB response element. Thus, pro-inflammatory mediators such as TNF-α, IL-1β, IL-6, iNOS, and ICAM become activated, which play role in the degradation of dopaminergic neurons (DA). In the non-canonical pathway, NEMO phosphorylates IKK-α and induces proteasomal destruction as well as proteasomal processing of p100, a subunit of the NF-B heterodimer, creating the p52-RELB active heterodimer. IKκ induces INF-α production, triggered by TLR7,9. The p52-RELB active heterodimer enters the nucleus and binds to the NF-κB response element, regulating the expression of pro-inflammatory factors. Eventually NF-κB mediated neuroinflammation plays role in Parkinson's disease through DA degradation.

Possible Homo sapiens genes, matched automatically to the figure's text: IL1B, IL6, RELB
Possible Mus musculus genes, matched automatically to the figure's text: baf, Il1b, Il6, da, Relb
